Pathway figure: NRF2/KEAP1 Signaling Pathway in Cancer Metabolism
Paper: The Role of NRF2/KEAP1 Signaling Pathway in Cancer Metabolism. Moon-Young Song, et al. Int J Mol Sci. 2021 May;22(9):4376. PMC8122702, F2
Text mining of the figure suggests these Homo sapiens genes: KEAP1, CUL3, RBX1

Caption: Regulation of NRF2 molecular mechanisms. Under basal conditions, NRF2 binds to its suppressor KEAP1 in the cytosol and interacts with the Cul3-RBX1 E3 ubiquitin ligase that constantly leads to NRF2 ubiquitination and proteasomal degradation. Under stressed conditions, conformational changes in KEAP1 and dissociation of NRF2 occur. Stabilized NRF2 translocates into the nucleus and forms a dimer with sMAFs proteins. The complex binds to antioxidant responsive elements sequences, promoting the transcription of target genes. RBX1, RING-box protein. Adapted from Jaramillo and Zhang [].
